SEP-327 (cpd47182) in ModelSEED biochemistry

formula C12H19N6O5, charge 1, mass 327.319; SMILES [NH3+][C@@H]1[C@@H](O)[C@H](O)[C@@H](Nc2ncnc3[nH]cnc23)O[C@H]1C(O)CO; InChIKey GJJCMVCAKHEDNS-XBIGDCHISA-O

Synonyms: 6-N-(4'-amino-L-glycero-beta-L-manno-heptosyl)-adenine

MetaCyc CPD-25569

Formed in:
- 6-N-(4'-amino-L-glycero-beta-D-manno-heptosyl)-adenine <=> SEP-327 (rxn58502)
Consumed in:
- Glycine + SEP-327 <=> H2O + SEP-384 (rxn60652)